Trap1 (MGI:MGI:1915265)
Organism: Mus musculus
Type: Gene Ontology causal activity model

Other statements:
- Trap1 (located in mitochondrion (part of brain)) [high throughput direct assay: PMID 14651853]
- Trap1 (located in mitochondrion (part of heart)) [high throughput direct assay: PMID 14651853]
- Trap1 (located in mitochondrion (part of liver)) [high throughput direct assay: PMID 14651853]
- Trap1 (located in mitochondrion (part of metanephros)) [high throughput direct assay: PMID 14651853]
- Trap1 (located in mitochondrion) [high throughput direct assay: PMID 18614015]